small subunit ribosomal protein S29
KEGG ortholog K17408
Symbol: DAP3, MRPS29

[Pathways]
- Ribosome (map03010)

[Diseases]
- Perrault syndrome (H02095)

[Functional classification]
- KEGG Orthology (KO) > Brite Hierarchies > Protein families: genetic information processing > Ribosome
- KEGG Orthology (KO) > Brite Hierarchies > Protein families: genetic information processing > Mitochondrial biogenesis
- Ribosome > Ribosomal proteins > Mitochondria/ Chloroplast > Small subunit
- Mitochondrial biogenesis > Mitochondrial quality control factors > Mitochondrial dynamics > Morphogenesis factors
- Ribosomal proteins [br01610.html] > Ribosomal proteins in prokaryotes and eukaryotes

[Genes in model organisms]
- Homo sapiens (human): DAP3
- Mus musculus (house mouse): Dap3
- Drosophila melanogaster (fruit fly): mRpS29
- Caenorhabditis elegans (nematode): dap-3
- Saccharomyces cerevisiae (budding yeast): RSM23
- Arabidopsis thaliana (thale cress): AT1G16870
- Rattus norvegicus (rat): Dap3
- Danio rerio (zebrafish): dap3
- Schizosaccharomyces pombe (fission yeast): rsm23
- Oryza sativa japonica (Japanese rice): 4342672

[Cross-references]
- GO: 0005763

[References]
- Tang T et al. hNOA1 interacts with complex I and DAP3 and regulates mitochondrial respiration and apoptosis. J Biol Chem 284:5414-24 (2009) doi:10.1074/jbc.M807797200
- Cavdar Koc E et al. The small subunit of the mammalian mitochondrial ribosome. Identification of the full complement of ribosomal proteins present. J Biol Chem 276:19363-74 (2001) doi:10.1074/jbc.M100727200
- Berger T et al. The apoptosis mediator mDAP-3 is a novel member of a conserved family of mitochondrial proteins. J Cell Sci 113 ( Pt 20):3603-12 (2000)
